A compound

Properties
Formula: C18H21NO5
Exact mass: 331.1420
Mol weight: 331.36

This compound is Pretazettine.
KEGG compound C08536

Cross-references
CAS: 17322-84-8
PubChem: 10729
ChEBI: 8402
KNApSAcK: C00001580
J-GLOBAL: J14.335I
